Methiothepin
Caenorhabditis elegans, Comparative Toxicogenomics Database, MeSH D008719

Methiothepin results in decreased activity of protein:
- ser-1 (PMID 15654117)
